OST4, Ost4p (Saccharomyces cerevisiae S288c)

Lipid-related gene in the LIPID MAPS Proteome Database (LMP007183). Gene ID 851366. UniProt Q99380.

Synonyms: -
EC Number: 2.4.99.18
Catalytic Activity: Dolichyl diphosphooligosaccharide + [protein]- L-asparagine = dolichyl diphosphate + a glycoprotein with the oligosaccharide chain attached by N-beta-D-glycosyl linkage to a protein L-asparagine.
Function: Essential subunit of the N-oligosaccharyl transferase (OST) complex which catalyzes the transfer of a high mannose oligosaccharide from a lipid-linked oligosaccharide donor to an asparagine residue within an Asn-X-Ser/Thr consensus motif in nascent polypeptide chains. N-glycosylation occurs cotranslationally and the complex associates with the Sec61 complex at the channel-forming translocon complex that mediates protein translocation across the endoplasmic reticulum (ER). All subunits are required for a maximal enzyme activity. OST4 is required for recruitment of OST3 or OST6 to the OST complex. It is essential for cell growth at 37 but not at 25 degrees Celsius.
Pathway: Protein modification; protein glycosylation.
Similarity: Belongs to the OST4 family
Similarity: Belongs to the OST4 family. {ECO:0000305}.
Subcellular Location: Endoplasmic reticulum membrane; Single-pass type III membrane protein.
Subunit: Component of the oligosaccharyltransferase (OST) complex, which appears to exist in two assemblies comprising OST1, OST2, OST4, OST5, STT3, SWP1, WPB1, and either OST3 or OST6. OST3, OST4 and STT3 probably form a subcomplex. May interact directly with OST2, OST3, OST5, OST6, STT3, WBP1 and SWP1. Interacts with SEC61, SBH1 and SSS1. {ECO:0000269 PubMed:10677492, ECO:0000269 PubMed:15831493, ECO:0000269 PubMed:15886282, ECO:0000269 PubMed:8175708, ECO:0000269 PubMed:9405463}.
KEGG pathways: Metabolic pathways; N-Glycan biosynthesis; N-glycosylation by oligosaccharyltransferase; Protein processing in endoplasmic reticulum; Various types of N-glycan biosynthesis
GO function: dolichyl-diphosphooligosaccharide-protein glycotransferase activity (IMP); protein binding, bridging (IDA)
GO process: protein N-linked glycosylation (IMP)
GO component: endoplasmic reticulum membrane (IMP); integral component of membrane (IEA); oligosaccharyltransferase complex (IDA)
Domains: Oligosaccaryltransferase